propionate fermentation (BRENDA pathway; reactions matched in BKMS-react)

1. (R)-methylmalonyl-CoA = (S)-methylmalonyl-CoA
   enzyme: methylmalonyl-CoA epimerase (EC 5.1.99.1) [Homo sapiens MCEE; Mus musculus Mcee]
   note: natural substrates
   ids: KEGG R02765; MetaCyc METHYLMALONYL-COA-EPIM-RXN; SABIO-RK 2642; BRENDA BR204,BS970
2. (R)-methylmalonyl-CoA = succinyl-CoA
   enzyme: methylmalonyl-CoA mutase (EC 5.4.99.2) [Homo sapiens MMUT; Mus musculus Mmut; Escherichia coli K-12 scpA]; ethylmalonyl-CoA mutase (EC 5.4.99.63); 2-hydroxyisobutanoyl-CoA mutase (EC 5.4.99.64)
   note: natural substrates
   ids: KEGG R00833; MetaCyc METHYLMALONYL-COA-MUT-RXN; SABIO-RK 10453,1174; BRENDA BR249,BS380077,BS390473
3. (2S,3R)-3-hydroxybutane-1,2,3-tricarboxylate = succinate + pyruvate
   enzyme: isocitrate lyase (EC 4.1.3.1) [Saccharomyces cerevisiae S288C ICL1; Escherichia coli K-12 aceA; Arabidopsis thaliana ICL]; Methylisocitrate lyase (EC 4.1.3.30) [Saccharomyces cerevisiae S288C ICL1, ICL2; Escherichia coli K-12 prpB]
   note: natural substrates
   ids: KEGG R00409; MetaCyc METHYLISOCITRATE-LYASE-RXN; SABIO-RK 866; BRENDA BR390,BS417300
4. (2S,3R)-3-Hydroxybutane-1,2,3-tricarboxylate = (Z)-but-2-ene-1,2,3-tricarboxylate + H2O
   enzyme: aconitate hydratase (EC 4.2.1.3) [Homo sapiens ACO1, ACO2; Mus musculus Aco1, Aco2; Saccharomyces cerevisiae S288C ACO1; Escherichia coli K-12 acnA, acnB, prpD; Arabidopsis thaliana ACO1, ACO2, ACO3; Bacillus subtilis subsp. subtilis str. 168 citB]; 2-methylisocitrate dehydratase (EC 4.2.1.99) [Escherichia coli K-12 acnB]
   note: reversible reaction   Ref. 1: Biosci. Biotech. Biochem., 59 (11), 2013-2017, 1995; natural substrates
   ids: KEGG R04425; MetaCyc 4.2.1.99-RXN; SABIO-RK 4112; BRENDA BR471,BS18710,BS368299
5. methylmalonyl-CoA = propionyl-CoA + CO2
   enzyme:  (EC 4.1.1); malonyl-CoA decarboxylase (EC 4.1.1.9) [Homo sapiens MLYCD; Mus musculus Mlycd]; ethylmalonyl-CoA decarboxylase (EC 4.1.1.94) [Homo sapiens ECHDC1; Mus musculus Echdc1];  (EC 4.1.1.M5); propionyl-CoA carboxylase (EC 6.4.1.3) [Homo sapiens PCCA, PCCB; Mus musculus Pcca, Pccb; Bacillus subtilis subsp. subtilis str. 168 yqjD]; carboxymethylproline synthase (EC 2.3.1.226)
   note: Malonyl-CoA decarboxylase (EryM, Saccharopolyspora erythraea); natural substrates
   ids: KEGG R00923,R05373; MetaCyc METHYLMALONYL-COA-DECARBOXYLASE-RXN,RXN0-310; SABIO-RK 1243,4979; BRENDA BS1620,BS410118
6. (S)-methylmalonyl-CoA + pyruvate = propanoyl-CoA + oxaloacetate
   enzyme: methylmalonyl-CoA carboxytransferase (EC 2.1.3.1)
   note: natural substrates
   ids: KEGG R00930; MetaCyc 2.1.3.1-RXN; BRENDA BR43948
7. propanoyl-CoA + H2O + oxaloacetate = (2S,3S)-2-hydroxybutane-1,2,3-tricarboxylate + CoA
   enzyme: citrate (Si)-synthase (EC 2.3.3.1) [Homo sapiens CS; Mus musculus Cs; Saccharomyces cerevisiae S288C CIT1, CIT3]; citrate synthase (unknown stereospecificity) (EC 2.3.3.16) [Saccharomyces cerevisiae S288C CIT2; Escherichia coli K-12 gltA, prpC; Arabidopsis thaliana CSY1, CSY2, CSY3, CSY4, CSY5; Bacillus subtilis subsp. subtilis str. 168 citZ, citA, mmgD]; 2-methylcitrate synthase (EC 2.3.3.5) [Escherichia coli K-12 prpC]
   note: natural substrates
   ids: KEGG R00931; MetaCyc 2-METHYLCITRATE-SYNTHASE-RXN; SABIO-RK 1249; BRENDA BR44127,BS321797,BS407305
8. (2S,3S)-2-hydroxybutane-1,2,3-tricarboxylate = (Z)-but-2-ene-1,2,3-tricarboxylate + H2O
   enzyme: 2-methylcitrate dehydratase (2-methyl-trans-aconitate forming) (EC 4.2.1.117); 2-methylcitrate dehydratase (EC 4.2.1.79) [Saccharomyces cerevisiae S288C PDH1; Escherichia coli K-12 prpD]
   note: natural substrates
   ids: KEGG R04424; MetaCyc 2-METHYLCITRATE-DEHYDRATASE-RXN; SABIO-RK 4111; BRENDA BR456,BS2113,BS444085
Gene names in square brackets are Swiss-Prot proteins with that EC number.